Polyketide sugar unit biosynthesis (pae00523)

Organism: Pseudomonas aeruginosa PAO1
Source: PAMDB

Proteins
Glucose-1-phosphate thymidylyltransferase 1 (rmlA1, PA5163); dTDP-4-dehydrorhamnose 3,5-epimerase (rfbC, PA5164); dTDP-4-dehydrorhamnose reductase (rfbD, PA5162); dTDP-glucose 4,6-dehydratase 1 (rfbB, PA5161)

Metabolites
4,6-Dideoxy-4-oxo-dTDP-D-glucose; Deoxythymidine diphosphate-L-rhamnose; Glucose 1-phosphate; Hydrogen ion; NADP; NADPH; Pyrophosphate; Thymidine 5'-triphosphate; Water; dTDP-4-Dehydro-6-deoxy-L-mannose; dTDP-D-Glucose